Organism: Escherichia coli K-12 MG1655
EC: 2.3.1.-, 2.3.1.54
Location: Cytoplasm
General function: Involved in formate C-acetyltransferase activity
Specific function: Specific function unknown

## Metabolites
2-Ketobutyric acid; Acetyl-CoA; Coenzyme A; Formic acid; Propionyl-CoA; Pyruvic acid

## Gene Ontology
Component: cell part; cytoplasm; intracellular part
Function: acetyltransferase activity; acyltransferase activity; C-acetyltransferase activity; catalytic activity; formate C-acetyltransferase activity; transferase activity; transferase activity, transferring acyl groups; transferase activity, transferring acyl groups other than amino-acyl groups
Process: alcohol metabolic process; carbohydrate metabolic process; glucose metabolic process; hexose metabolic process; metabolic process; monosaccharide metabolic process; primary metabolic process; small molecule metabolic process

## References
PMID 9278503, PMID 16738553, PMID 9484901, PMID 16397293

Protein: Keto-acid formate acetyltransferase (tdcE, b3114, UniProt P42632); also called Keto-acid formate-lyase